Regulon: MdxR regulon
Species: Bacillus subtilis subsp. subtilis str. 168
Database: RegPrecise 3
Biological process: Maltodextrin utilization; Maltose utilization
Effector: Maltose
Regulator family: LacI
Regulator locus tag: BSU34630
Regulog: MdxR - Bacillales
Regulator type: Transcription factor
Regulation mode: activator
Size: 8 genes in 2 operons
Method: comparative genomics reconstruction; positions are relative to the first gene's start codon

Regulated operons:
Operon mdxE-mdxF-mdxG-malA-malK-malL-pgcM
  Site: TCTGTTATCGGTAACAAA at -92 (score 5.7)
  mdxE (BSU34610): Maltose/Maltodextrin ABC transporter, substrate binding protein
  mdxF (BSU34600): Maltose/Maltodextrin ABC transporter, permease protein
  mdxG (BSU34590): Maltose/Maltodextrin ABC transporter, permease protein
  malA (BSU34580): Putative maltodextrin utilization protein
  malK (BSU34570): Maltose phosphorylase (EC 2.4.1.8)
  malL (BSU34560): Oligo-1,4-1,6-alpha-glucosidase (sucrase-maltase-isomaltase)
  pgcM (BSU34550): Beta-phosphoglucomutase (EC 5.4.2.6)
Operon mdxD
  Site: TCTGTTATCGGTAACAGG at -103 (score 5.8)
  mdxD (BSU34620): Intracellular maltogenic amylase
